Reaction: demethylsuberosin (MNXM104295) + diphosphate (MNXM11) = dimethylallyl diphosphate (MNXM132) + umbelliferone (MNXM2293)
Mass and charge balanced.
Compounds:
- demethylsuberosin (MNXM104295; chebi:69042), C14H14O3, charge 0, SMILES CC(C)=CCC1=C(O)C=C2OC(=O)C=CC2=C1
- diphosphate (MNXM11; chebi:33019), HO7P2, charge -3, SMILES [H]OP(=O)([O-])OP(=O)([O-])[O-]
- dimethylallyl diphosphate (MNXM132; chebi:57623), C5H9O7P2, charge -3, SMILES CC(C)=CCOP(=O)([O-])OP(=O)([O-])[O-]
- umbelliferone (MNXM2293; chebi:27510), C9H6O3, charge 0, SMILES O=C1C=CC2=CC=C(O)C=C2O1

The same reaction in each source database:
- KEGG: Umbelliferone + Dimethylallyl diphosphate <=> Demethylsuberosin + Diphosphate
- MetaCyc: prenyl diphosphate + umbelliferone => diphosphate + demethylsuberosin
- Rhea: umbelliferone + dimethylallyl diphosphate = demethylsuberosin + diphosphate
- ModelSEED: DMAPP + Umbelliferone = PPi + H+ + Demethylsuberosin

Names: dimethylallyl-diphosphate:umbelliferone 6-dimethylallyltransferase; RXN-8382.c; RXN-8382.r; umbelliferone 6-dimethylallyltransferase
EC numbers: 2.5.1.-; 2.5.1.139 (umbelliferone 6-dimethylallyltransferase)
Source identifiers: KEGG R08996, MetaCyc RXN-8382, Rhea 51868, ModelSEED rxn24875, ModelSEED rxn24876
MetaNetX MNXR122296
